Target: MTOR
Organism: Homo sapiens
Identifier: P42345
Protein name: Serine/threonine-protein kinase mTOR

Regulation collected from pathway and interaction resources:
1. RPTOR (Regulatory-associated protein of mTOR) inhibits (majority of sources) or activates MTOR [ARN, BioGRID, HINT, HPRD, InnateDB, IntAct, KEGG, Lit-BM-17, REACH, SPIKE, Wang; PMID 12150925, 12150926, 12408816, 12718876, 15066126, 15268862, 15467718, 15809305, 16603397, 16847060, 16919458, 16962653, 17043309, 17277771, 17386266, 17461779, 17565979, 17599906, 17604271, 18030348, 18519641, 18570873, 18614546, 18676370, 19114562, 19145465, 19446321, 22424946, 23953116, 26348909, 35561222, 15718470, 16354680, 18955708, 19619545, 19875983, 21045808, 21614075, 22356909, 23263282, 24036451, 24375676, 25446900, 26678875, 27043084, 27909983, 29236692, 31601764, 34519268, 34519269, 35271311, 36533617, 36697823, 1683716516603397, 12665511, 12719976, 12747827, 15459249, 16183647, 16631613, 16798736, 16837165, 18505677, 18722121, 20169205, 20381137, 20427287, 21071439, 21177249, 21321085, 22258093, 22493283, 22544753, 23297343, 23872070, 23911927, 24337580, 24403073, 24516643, 25007995, 25332233, 27329724, 15661536]
2. RICTOR (Rapamycin-insensitive companion of mTOR) acts on MTOR [ARN, BioGRID, HINT, HPRD, InnateDB, IntAct, KEGG, Lit-BM-17, REACH, SPIKE, Sparser, Wang; PMID 15268862, 15467718, 15718470, 15809305, 16603397, 16919458, 16962653, 17043309, 17277771, 17461779, 17545609, 17565979, 17599906, 17604271, 18030348, 18339839, 18411301, 18505677, 18566586, 18570873, 18614546, 18925875, 19114562, 19145465, 19446321, 21376236, 23953116, 20978191, 18566587, 19619545, 19875983, 21045808, 21343617, 22307628, 23263282, 24036451, 24375676, 27043084, 29567957, 33158864, 34519268, 35271311, 35926713, 16221682, 16183647, 17386266, 20427287, 21177249, 21321085, 22084251, 22285861, 22544753, 22990118, 23297343, 23872070, 25897075, 27329724, 30506571]
3. RPS6KB1 (Ribosomal protein S6 kinase beta-1) inhibits MTOR [BioGRID, HINT, HPRD, HPRD-phos, InnateDB, PhosphoNetworks, PhosphoPoint, PhosphoSite, REACH, RLIMS-P, SIGNOR, SPIKE, Sparser, Wang, iPTMnet, phosphoELM; PMID 10567431, 11914378, 14679009, 15760907, 15896331, 15899889, 16922504, 28270148, 12604610, 12718876, 15066126, 15809305, 15854902, 15905173, 16183647, 17386266, 18505677, 22544753, 27909983, 29236692, 35904415, 9465032, 10910062, 18691976, 19664994, 11279232, 10567225, 15388791, 28186966, 33637094, 16297654, 18790744, 19053485, 19643477, 19799871, 21329734, 21763421, 22817638, 23273915, 23471000, 24590896, 25302072, 25316599, 26985829, 27072897, 27308310, 27852227, 27935582, 28675026, 28700668, 29258892, 29611762, 29800814, 32854217, 33658929, 33671235]
4. EIF4EBP1 (Eukaryotic translation initiation factor 4E-binding protein 1) activates MTOR [BioGRID, CancerCellMap, HINT, HPRD, InnateDB, REACH, Sparser, Wang; PMID 20537536, 12105188, 10364159, 10779345, 10942774, 10971657, 11438723, 11691836, 11777913, 12150926, 12604610, 12665511, 12747827, 15066126, 15459249, 15767663, 15854902, 16354698, 16798736, 16824195, 17386266, 17517883, 17693255, 17991864, 18030348, 18337751, 18722121, 18955708, 19299511, 21460630, 24931163, 25686248, 27909983, 30240640, 35904415, 8083223, 9092573, 9405468, 9465032, 18577697, 20577146, 28283035, 33671235]
5. AKT1 (RAC-alpha serine/threonine-protein kinase) activates MTOR [BEL-Large-Corpus, BioGRID, Cui2007, HINT, HPRD, HPRD-phos, IntAct, KEGG-MEDICUS, Kinexus, Lit-BM-17, NCI-PID, NetPath, NetworKIN, PhosphoPoint, PhosphoSite, REACH, SIGNOR, SPIKE, Sparser, Wang, iPTMnet, phosphoELM; PMID 10910062, 14970221, 11438723, 15718470, 18505677, 18566586, 18566587, 19299511, 21045808, 21177249, 21343617, 22084251, 22307628, 22337773, 23872070, 24670654, 26293922, 29567957, 30639242, 18691976, 19664994, 25241761, 35512704, 10567225, 15208671, 15388791, 15905173, 17570479, 17660512, 15051500, 1614535, 17721885, 22944293, 23888070, 29916308, 30212583, 33658929, 15829723]
6. MTOR (Serine/threonine-protein kinase mTOR) activates MTOR [BioGRID, HINT, HPRD, HPRD-phos, InnateDB, Kinexus, Lit-BM-17, PhosphoSite, SIGNOR, SPIKE, dbPTM, iPTMnet, phosphoELM; PMID 11114166, 16870609, 17360675, 10702316, 11438723, 12030785, 18030348, 19225151, 19299511, 23358420, 23636326, 24670654, 27909983, 29236692, 29567957, 31601764, 32747768, 33158864, 34519268, 35926713, 36533617, 36697823, 9334222, 18669648, 16322256, 21576368, 23172666, 24135021, 27721400, 28716898, 33988249, 20022946, 15905173]
7. RHEB (GTP-binding protein Rheb) activates MTOR [ACSN, BioGRID, HINT, HPRD, InnateDB, KEGG, KEGG-MEDICUS, REACH, SIGNOR, SPIKE, SignaLink3, Sparser, Wang; PMID 12906785, 15854902, 16636147, 17604271, 18466115, 19143635, 19299511, 15772076, 15878852, 16098514, 16915281, 16631613, 17470430, 18550814, 25351248, 29236692, 18670866, 19487463, 23272152, 24244833, 25463011, 20006481, 18075516, 20226003, 21071413, 23331499]
8. MLST8 (Target of rapamycin complex subunit LST8) activates MTOR [DIP, HINT, HPRD, InnateDB, IntAct, KEGG, SPIKE, Wang; PMID 23636326, 12408816, 17461779, 20562859, 26348909, 26678875, 27909983, 29236692, 29567957, 31601764, 33158864, 33961781, 34519268, 34519269, 35926713, 36533617, 36697823, 12718876, 15066126, 15268862, 16919458, 17277771, 18030348, 18614546]
9. FKBP1A (Peptidyl-prolyl cis-trans isomerase FKBP1A) inhibits MTOR [BioGRID, DIP, HINT, HPRD, InnateDB, IntAct, Lit-BM-17, SPIKE, Wang; PMID 10089303, 15796538, 35211260, 36135776, 7822316, 8662507, 7539137, 15284440, 15467718, 17148612, 17991864, 20639890, 20851351, 22487935, 29997244, 32131492, 32747768, 36533617, 9334222, 15268862, 22664266, 17145710]
10. AKT1S1 (Proline-rich AKT1 substrate 1) inhibits MTOR [HINT, HPRD, InnateDB, KEGG, SPIKE, Wang; PMID 17277771, 17517883, 17604271, 18030348, 18570873, 19114562, 19446321, 23953116, 29236692, 31601764, 35271311, 17386266, 17510057]
11. FBXW7 (F-box/WD repeat-containing protein 7) acts on MTOR [ACSN, BioGRID; PMID 12820959, 14536078, 15071497, 15147722, 15340381, 15688063, 18636226, 18787170]
12. DEPTOR (DEP domain-containing mTOR-interacting protein) inhibits MTOR [HINT, KEGG, REACH, SIGNOR, Wang; PMID 19446321, 22017875, 22017877, 34519268, 34519269, 31710966]
13. CHUK (Inhibitor of nuclear factor kappa-B kinase subunit alpha) activates MTOR [HINT, InnateDB, KEGG, PhosphoSite, RLIMS-P, SIGNOR, Sparser, iPTMnet; PMID 18490760, 18519641, 24990947, 27027448, 34203293]
14. PDPK1 (3-phosphoinositide-dependent protein kinase 1) acts on MTOR [HPRD, PhosphoPoint, REACH, SPIKE; PMID 11438723, 20424120, 20587420, 22967108, 33260152]
15. TBK1 (Serine/threonine-protein kinase TBK1) activates MTOR [PhosphoSite, REACH, SIGNOR, Sparser; PMID 29150432, 30223576, 32854217, 33411856, 34245780]
16. ULK1 (Serine/threonine-protein kinase ULK1) acts on MTOR [HINT, InnateDB, IntAct, REACH; PMID 19225151, 23524951, 25686248, 35904415, 31983283]
17. EGF (Pro-epidermal growth factor) activates MTOR [REACH, Sparser, Wang; PMID 24273605, 29212252, 33669811, 34245780]
18. RPS6KA1 (Ribosomal protein S6 kinase alpha-1) acts on MTOR [HPRD, HPRD-phos, PhosphoSite, iPTMnet, phosphoELM; PMID 10910062, 18691976, 19664994, 15905173]
19. RRAGC (Ras-related GTP-binding protein C) inhibits MTOR [InnateDB, Lit-BM-17, Wang; PMID 18497260, 21981924, 24337580, 25446900]
20. ABL1 (Tyrosine-protein kinase ABL1) activates (majority of sources) or inhibits MTOR [InnateDB, SIGNOR, SignaLink3; PMID 10753870, 21071413, 23331499]
21. PRKCA (Protein kinase C alpha type) activates MTOR [ACSN, KEGG, REACH; PMID 18851840, 20027184, 21474067]
22. FKBP8 (Peptidyl-prolyl cis-trans isomerase FKBP8) inhibits MTOR [BioGRID, InnateDB, SIGNOR, SPIKE; PMID 24205284, 17991864]
23. RRAGB (Ras-related GTP-binding protein B) inhibits MTOR [HINT, InnateDB, Wang; PMID 18497260, 24337580]
24. SIRT1 (NAD-dependent protein deacetylase sirtuin-1) acts on MTOR [BioGRID, REACH; PMID 21471201, 31492861]
25. TELO2 (Telomere length regulation protein TEL2 homolog) activates MTOR [InnateDB, KEGG, SPIKE; PMID 18160036, 20427287]
26. TGFB1 (Transforming growth factor beta-1 proprotein) activates MTOR [REACH, Sparser, Wang; PMID 22815997, 24670043]
27. TSC2 (Tuberin) activates MTOR [InnateDB, REACH, Wang; PMID 18411301, 12781866]
28. TTI1 (TELO2-interacting protein 1 homolog) activates MTOR [KEGG, SPIKE; PMID 20427287, 20810650]
29. DUSP16 (Dual specificity protein phosphatase 16) inhibits MTOR [SIGNOR; PMID 25077541]
30. IKBKB (Inhibitor of nuclear factor kappa-B kinase subunit beta) activates MTOR [InnateDB, Wang; PMID 18519641]
31. IL2 (Interleukin-2) activates MTOR [REACH, Wang; PMID 29030115]
32. MAPK1 (Mitogen-activated protein kinase 1) acts on MTOR [ACSN; PMID 19339977]
33. MTMR3 (Phosphatidylinositol-3,5-bisphosphate 3-phosphatase MTMR3) inhibits MTOR [SIGNOR; PMID 26787466]
34. PDK1 ([Pyruvate dehydrogenase (acetyl-transferring)] kinase isozyme 1, mitochondrial) acts on MTOR [HPRD, PhosphoSite, REACH, phosphoELM; PMID 29435164]
35. PIK3CA (Phosphatidylinositol 4,5-bisphosphate 3-kinase catalytic subunit alpha isoform) activates MTOR [REACH, Wang; PMID 23888070]
36. PML (Protein PML) acts on MTOR [ACSN, InnateDB; PMID 16915281]
37. PPARGC1A (Peroxisome proliferator-activated receptor gamma coactivator 1-alpha) acts on MTOR [REACH, Wang; PMID 28333151]
38. PRKAA1 (5'-AMP-activated protein kinase catalytic subunit alpha-1) inhibits MTOR [HPRD, KEGG, PhosphoSite, Wang, iPTMnet, phosphoELM; PMID 14970221]
39. PRKAA1+PRKAA2+PRKAB1+PRKAB2+PRKAG1+PRKAG2+PRKAG3 complex activates MTOR [SIGNOR; PMID 31186373]
40. PRKACA (cAMP-dependent protein kinase catalytic subunit alpha) activates MTOR [KEGG, Kinexus; PMID 14970221]
41. PRKAG2 (5'-AMP-activated protein kinase subunit gamma-2) inhibits MTOR [KEGG, SIGNOR; PMID 31186373]
42. RAG1 (V(D)J recombination-activating protein 1) activates MTOR [SIGNOR; PMID 22790199]
43. RAG2 (V(D)J recombination-activating protein 2) activates MTOR [SIGNOR; PMID 22790199]
44. RPS6KB2 (Ribosomal protein S6 kinase beta-2) acts on MTOR [HPRD, PhosphoPoint; PMID 11733037]
45. RRAGA (Ras-related GTP-binding protein A) inhibits MTOR [HINT, Wang; PMID 36697823]
46. RRAGA+RRAGC complex activates MTOR [SIGNOR; PMID 20381137]
47. TM9SF4 (Transmembrane 9 superfamily member 4) inhibits MTOR [SIGNOR; PMID 29125601]
48. TRAF6 (TNF receptor-associated factor 6) activates MTOR [SIGNOR; PMID 23911927]
49. TSC1+TSC2 complex inhibits MTOR [SPIKE; PMID 12172553]
50. Signalling regulators without a cited paper, each activates MTOR: AKT2 [KEGG-MEDICUS, Wang]; AKT3 [KEGG, KEGG-MEDICUS, Wang]; BCR, CCL5, CD79A, CD79B, CDC42, CXCL8, EGFR, FN1, GRB2, IGF1R, PIK3R1, PRL, SHC1, SHC2, SHC3, SOS1, THPO, TSC1 [Wang]
51. Signalling regulators without a cited paper, each inhibits MTOR: PIK3C3, RRAGD [Wang]; PRKAA2 [KEGG, Wang]
52. Signalling regulators without a cited paper, each activates (majority of sources) or inhibits MTOR: PRKAB1 [KEGG, Wang]
53. AR (Androgen receptor) regulates transcription of MTOR [HTRIdb; PMID 20610535]
54. FOS (Protein c-Fos) regulates transcription of MTOR [ENCODE-proximal, KEGG, PAZAR, DoRothEA confidence D; PMID 20139302]
55. SMARCA4 (SWI/SNF-related matrix-associated actin-dependent regulator of chromatin subfamily A member 4) regulates transcription of MTOR [PAZAR; PMID 19505939]
56. SOX2 (Transcription factor SOX-2) represses transcription of MTOR [ExTRI, NTNU.Curated; PMID 24209762]
57. hsa-miR-99a targets the mRNA of MTOR [miRTarBase, miRecords; PMID 21383697, 21878637, 22299047, 22751686, 23173671, 23292834, 23762265, 23893385, 24030073, 24312487, 24668416, 24810364, 25348507, 27158364, 28387375, 20484036]
58. hsa-miR-100 targets the mRNA of MTOR [miRTarBase, miRecords, ncRDeathDB; PMID 23270926, 23292834, 23778488, 24030073, 26744318, 20484036, 25026290, 25493074]
59. hsa-miR-199a* targets the mRNA of MTOR [miRTarBase, miRecords, ncRDeathDB; PMID 24378853, 24810336, 25854175, 26051997, 31789347, 31898515, 20501828]
60. hsa-miR-99b-5p targets the mRNA of MTOR [miRTarBase; PMID 22299047, 24668416, 26259252, 31819515, 32608991, 36077039]
61. hsa-miR-144-3p targets the mRNA of MTOR [miRTarBase, ncRDeathDB; PMID 22983984, 26687302, 27072960, 38225540, 25060662]
62. hsa-miR-101-3p targets the mRNA of MTOR [miRTarBase; PMID 22989749, 26458815, 32326380]
63. hsa-let-7c-5p targets the mRNA of MTOR [miRTarBase, ncRDeathDB; PMID 25311506, 25295787]
64. hsa-miR-100* targets the mRNA of MTOR [ncRDeathDB; PMID 25026290, 25493074]
65. hsa-let-7a targets the mRNA of MTOR [ncRDeathDB; PMID 25295787]
66. hsa-let-7a-2* targets the mRNA of MTOR [ncRDeathDB; PMID 25295787]
67. hsa-let-7a-3p targets the mRNA of MTOR [ncRDeathDB; PMID 25295787]
68. hsa-let-7b* targets the mRNA of MTOR [ncRDeathDB; PMID 25295787]
69. hsa-let-7b-5p targets the mRNA of MTOR [ncRDeathDB; PMID 25295787]
70. hsa-let-7c-3p targets the mRNA of MTOR [ncRDeathDB; PMID 25295787]
71. hsa-let-7d targets the mRNA of MTOR [ncRDeathDB; PMID 25295787]
72. hsa-let-7d-3p targets the mRNA of MTOR [ncRDeathDB; PMID 25295787]
73. hsa-let-7e* targets the mRNA of MTOR [ncRDeathDB; PMID 25295787]
74. hsa-let-7e-5p targets the mRNA of MTOR [ncRDeathDB; PMID 25295787]
75. hsa-let-7f-1* targets the mRNA of MTOR [ncRDeathDB; PMID 25295787]
76. hsa-let-7g targets the mRNA of MTOR [ncRDeathDB; PMID 25295787]
77. hsa-let-7g* targets the mRNA of MTOR [ncRDeathDB; PMID 25295787]
78. hsa-let-7i targets the mRNA of MTOR [ncRDeathDB; PMID 25295787]
79. hsa-let-7i* targets the mRNA of MTOR [ncRDeathDB; PMID 25295787]
80. hsa-miR-144* targets the mRNA of MTOR [ncRDeathDB; PMID 25060662]
81. hsa-miR-16 targets the mRNA of MTOR [miRTarBase; PMID 25311506]
82. hsa-miR-19b-3p targets the mRNA of MTOR [miRTarBase; PMID 33332749]
83. hsa-miR-221 targets the mRNA of MTOR [ncRDeathDB; PMID 25394488]
84. hsa-miR-221* targets the mRNA of MTOR [ncRDeathDB; PMID 25394488]
85. hsa-miR-223-3p targets the mRNA of MTOR [ncRDeathDB; PMID 23208072]
86. hsa-miR-223-5p targets the mRNA of MTOR [ncRDeathDB; PMID 23208072]
87. hsa-miR-3129 targets the mRNA of MTOR [miRTarBase; PMID 33336524]
88. hsa-miR-342-3p targets the mRNA of MTOR [miRTarBase; PMID 34055578]
89. hsa-miR-373-3p targets the mRNA of MTOR [miRTarBase; PMID 21898400]
90. hsa-miR-501-5p targets the mRNA of MTOR [ncRDeathDB; PMID 25426415]
91. hsa-miR-520c-3p targets the mRNA of MTOR [miRTarBase; PMID 21898400]
92. hsa-miR-641 targets the mRNA of MTOR [miRTarBase; PMID 32423991]
93. hsa-miR-7-5p targets the mRNA of MTOR [miRTarBase; PMID 37745037]
94. hsa-miR-9-3p targets the mRNA of MTOR [ncRDeathDB; PMID 25487826]
95. hsa-miR-96 targets the mRNA of MTOR [ncRDeathDB; PMID 25333253]
96. hsa-miR-96-3p targets the mRNA of MTOR [ncRDeathDB; PMID 25333253]
97. Small molecules without a cited paper, each acts on MTOR: 10113978, 2179, 25166913, 25227436, 3081361, 42890, 5284616, 53235510, 56649450, 6442177, 6918289 [CancerDrugsDB]
98. GAS5 acts on MTOR [ncRDeathDB; PMID 24789445]
99. Phosphorylation at Ser1261 by PRKAG2 [SIGNOR; PMID 31186373]; PRKAG1 [SIGNOR; PMID 31186373]; PRKAG3 [SIGNOR; PMID 31186373]; PRKAA1 [SIGNOR; PMID 31186373]; PRKAB1 [SIGNOR; PMID 31186373]; PRKAB2 [SIGNOR; PMID 31186373]; PRKAA2 [SIGNOR; PMID 31186373]
100. Phosphorylation at Ser1415 by CHUK [PhosphoSite, RLIMS-P, SIGNOR, Sparser; PMID 24990947, 27027448, 34203293]
101. Phosphorylation at Ser1418 by CHUK [PhosphoSite]
102. Phosphorylation at Ser2159 by TBK1 [PhosphoSite, REACH, SIGNOR, Sparser; PMID 29150432, 30223576, 32854217, 33411856, 34245780]
103. Phosphorylation at Thr2446 by AKT1 [HPRD, KEA, PhosphoSite, phosphoELM; PMID 10910062, 14970221, 15905173, 17570479]; RPS6KB1 [HPRD, KEA, PhosphoNetworks, PhosphoSite, REACH, RLIMS-P, SIGNOR, phosphoELM; PMID 10910062, 15905173, 27072897]; PRKAA1 [HPRD, KEA, PhosphoSite, phosphoELM; PMID 14970221]; RPS6KA1 [HPRD, KEA, PhosphoSite, phosphoELM; PMID 15905173]; PRKACA [KEA; PMID 14970221]; PDK1 [HPRD, PhosphoSite, phosphoELM]
104. Phosphorylation at Ser2448 by RPS6KB1 [HPRD, KEA, PhosphoNetworks, PhosphoSite, REACH, RLIMS-P, Sparser, phosphoELM; PMID 10910062, 18691976, 19664994, 10567225, 15388791, 15899889, 15905173, 16297654, 18790744, 19053485, 19643477, 19799871, 21329734, 21763421, 22817638, 23273915, 23471000, 24590896, 25302072, 25316599, 26985829, 27072897, 27308310, 27935582, 28675026, 28700668, 29258892, 29611762, 29800814, 32854217, 33658929, 33671235]; AKT1 [BEL-Large-Corpus, HPRD, KEA, NCI-PID, PhosphoSite, REACH, SIGNOR, Sparser, phosphoELM; PMID 10910062, 18691976, 19664994, 10567225, 15208671, 15388791, 15905173, 17570479, 15051500, 1614535, 17721885, 22944293, 23888070, 29916308, 30212583, 33658929]; RPS6KA1 [HPRD, KEA, PhosphoSite, phosphoELM; PMID 10910062, 18691976, 19664994, 15905173]; PDK1 [HPRD, PhosphoSite, phosphoELM]
105. Phosphorylation at Ser2454 by MTOR [HPRD, PhosphoSite, RLIMS-P; PMID 20804212]
106. Phosphorylation at Thr2473 by MTOR [PhosphoSite]
107. Phosphorylation at Thr2474 by MTOR [HPRD, PhosphoSite, phosphoELM]
108. Phosphorylation at Ser2478 by MTOR [HPRD, PhosphoSite, phosphoELM]
109. Phosphorylation at Ser2481 by MTOR [HPRD, KEA, PhosphoSite, RLIMS-P, SIGNOR, phosphoELM; PMID 10702316, 18669648, 12935885, 16322256, 19285014, 19834494, 19956839, 20022946, 20459645, 20736160, 21460630, 21763421, 21818401, 21900751, 22242130, 22545721, 22786721, 23007634, 23095638, 23272152, 23421405, 23587222, 24247430, 24628795, 25296981, 25792811, 26071201, 26124292, 26329846, 26656173, 27043084, 27070592]
110. Binding partners, no direction known: IGF1 [KEGG]; IGFALS [KEGG]; IGFBP3 [KEGG]; JUNB [KEGG]; KITLG [KEGG]; PREX1 [InnateDB, IntAct, Lit-BM-17, SPIKE; PMID 17565979]; PRKCD [HINT, InnateDB; PMID 10698949, 15952059]; PRR5 [InnateDB, Wang; PMID 17461779, 17599906]; PRR5L [HINT, InnateDB; PMID 17461779, 18030348]; RAB1A [HINT, Lit-BM-17; PMID 25446900, 37635626]; SOCS1 [KEGG]; YWHAZ [HINT, InnateDB, IntAct, SPIKE; PMID 15161933, 35271311]

Intercellular roles and location: intracellular, plasma membrane, receptor
SIGNOR pathways: MTOR Signaling; Mitochondrial dynamics in T cell exhaustion; Parkinson; YAP/TAZ regulation
NetPath pathways: Alpha6 Beta4 Integrin; Brain-derived neurotrophic factor (BDNF); Epidermal growth factor receptor (EGFR); Fibroblast growth factor-1 (FGF1); Follicle-stimulating hormone (FSH); Gastrin; Ghrelin; Interleukin-2 (IL-2); Kit Receptor; Leptin; Oncostatin-M (OSM); Prolactin; Receptor activator of nuclear factor kappa-B ligand (RANKL); Thymic stromal lymphopoietin (TSLP); Thyroid-stimulating hormone (TSH); Transforming growth factor beta (TGF-beta) receptor; Tumor necrosis factor (TNF) alpha
SignaLink pathways: Receptor tyrosine kinase